Ligand: MRS2567
Type: synthetic organic

Targets:
1. P2Y6 receptor [P2RY6] (antagonist, selective; pIC50 6.9; human; PMID 15081875)
2. P2Y6 receptor [P2ry6] (antagonist; pIC50 7.0; rat; PMID 15081875)